BioModels MODEL1203220000: Mol2013 - Leishmania macrophage signaling network (part 2 of 2)

Created by The MathWorks, Inc. SimBiology tool, Version 3.3

31. mw432dd857_3754_43ac_8a80_92731e02bed2: TAK1 => IKK
   modifier: TAK1
   rate = mwb9b25300_7319_407e_bfd1_eb26adec9784 * mw3abf9361_f0f4_4fae_8352_be1aac0e23d3 / (mwe2d35e05_05b8_49af_a418_a550ce29a368 + mw3abf9361_f0f4_4fae_8352_be1aac0e23d3)
   with mwb9b25300_7319_407e_bfd1_eb26adec9784 (Vm31) = 0.13 nanomole/second, mwe2d35e05_05b8_49af_a418_a550ce29a368 (Km31) = 2.76 nanomole
32. mwff4d8384_360a_449f_a6b9_09da421b361e: NIK => IKK
   modifier: NIK
   rate = mwba7fc750_179e_4f91_8740_f595744e002a * mw36ff1d07_7172_419c_9450_11c0a0de000b / (mw58786dd5_3247_470d_a5ce_f266d81e37ec + mw36ff1d07_7172_419c_9450_11c0a0de000b)
   with mwba7fc750_179e_4f91_8740_f595744e002a (Vm32) = 0.2 nanomole/second, mw58786dd5_3247_470d_a5ce_f266d81e37ec (Km32) = 4.3 nanomole
33. mwb17271d7_f8a3_4c68_9d4d_1aacbcdd6de6: IKK => IkB/NF-kappa B
   modifier: IKK
   rate = mw3fb548d4_c4ad_4d0b_bdfb_7373278012bf * mw83e2dffc_8cc7_439a_8b81_7c3f2ce51148 / (mw7935e5f2_426a_4a60_859f_87bce4c93b33 + mw83e2dffc_8cc7_439a_8b81_7c3f2ce51148)
   with mw3fb548d4_c4ad_4d0b_bdfb_7373278012bf (Vm33) = 0.1 nanomole/second, mw7935e5f2_426a_4a60_859f_87bce4c93b33 (Km33) = 4.8 nanomole
34. mw29955972_cdf0_4369_b6f8_708cbc457e24: IKK => MAPK3K8 [cytoplasm]
   modifier: IKK
   rate = mw47370904_b032_4652_810d_c6895a95e5a7 * mw83e2dffc_8cc7_439a_8b81_7c3f2ce51148 / (mwa031e286_bbfb_4c2a_a096_a8b959f7a83b + mw83e2dffc_8cc7_439a_8b81_7c3f2ce51148)
   with mw47370904_b032_4652_810d_c6895a95e5a7 (Vm34) = 1.4 nanomole/second, mwa031e286_bbfb_4c2a_a096_a8b959f7a83b (Km34) = 0.616 nanomole
35. mw742318e4_f8f6_404e_bf42_853ea581b0d5: MAPK3K8 [cytoplasm] => MAPK3K8 [nucleus]
   modifier: MAPK3K8 [cytoplasm]
   rate = mw45db2055_212a_4bf2_af13_a065d2e546b6 * mw7e47a4ac_214b_4cb1_aaaf_efe0fc3b80ea / (mw13a3cb32_bc50_40cb_90f0_09e4bf23418b + mw7e47a4ac_214b_4cb1_aaaf_efe0fc3b80ea)
   with mw45db2055_212a_4bf2_af13_a065d2e546b6 (Vm35) = 0.173 nanomole/second, mw13a3cb32_bc50_40cb_90f0_09e4bf23418b (Km35) = 0.454 nanomole
36. mw8d01141f_6b97_4b73_af87_3bc18958824c: MAPK3K8 [nucleus] => AP-1
   modifier: MAPK3K8 [nucleus]
   rate = mw663e40fa_17b1_4bbb_82e3_f73de9b15900 * mwa47ba545_892c_4b59_8779_d4e6d26d6f6c
   with mw663e40fa_17b1_4bbb_82e3_f73de9b15900 (Kf36) = 0.084 1/second
37. mw88d6939f_909c_44a9_9d36_6cdd39106bb5: IkB/NF-kappa B => NF-kappa B
   modifier: IkB/NF-kappa B
   rate = mwaa75b772_7587_4e52_b3d1_a95055bf17ff * mwde2b45ce_a69b_4b42_bc20_0deb7cac2795
   with mwaa75b772_7587_4e52_b3d1_a95055bf17ff (Kf37) = 1.8 1/second
38. mw9b60dd99_0eb8_4803_82da_d24dac10d747: CASP => PAK-1/2
   modifier: CASP
   rate = mwa5601c15_617b_4318_9439_102e53b4ba7f * mwa8f3c19d_88cf_4373_a806_3c37c805573e / (mw37d615f5_eef4_4507_94c2_fa30071370f4 + mwa8f3c19d_88cf_4373_a806_3c37c805573e)
   with mwa5601c15_617b_4318_9439_102e53b4ba7f (Vm38) = 0.003 nanomole/second, mw37d615f5_eef4_4507_94c2_fa30071370f4 (Km38) = 5.632 nanomole
39. mw892acbf2_b355_4e65_a63c_532d2a286a46: PAK-1/2 => MEKK1
   modifier: PAK-1/2
   rate = mwa6e2cac0_a838_40d8_af41_b7a4beaf749a * mw4a5a8c20_aac7_45ad_bce5_732262d8e390 / (mw42d4f9da_9bd5_4a0c_bf4f_7d70d5e82a06 + mw4a5a8c20_aac7_45ad_bce5_732262d8e390)
   with mwa6e2cac0_a838_40d8_af41_b7a4beaf749a (Vm39) = 0.9 nanomole/second, mw42d4f9da_9bd5_4a0c_bf4f_7d70d5e82a06 (Km39) = 2 nanomole
40. mw5fb066f1_b48b_4208_9560_dcce4adcfa40: MEKK1 => MKK4/7
   modifier: MEKK1
   rate = mwe1f5529b_3132_4be9_83e5_c5e82fd4a81f * mwc4c0407b_9cc0_4fa2_9dac_d7333e85e4ab / (mwd6777152_03b0_4c71_b863_e3c9b91d8ec0 + mwc4c0407b_9cc0_4fa2_9dac_d7333e85e4ab)
   with mwe1f5529b_3132_4be9_83e5_c5e82fd4a81f (Vm40) = 0.5 nanomole/second, mwd6777152_03b0_4c71_b863_e3c9b91d8ec0 (Km40) = 0.44 nanomole
41. mwce970ab9_ea15_4495_9f3a_6fd2301e5aa2: MEKK1 => MKK3/6
   modifier: MEKK1
   rate = mwbbebb65f_c0f7_49c3_b35e_d118e17309c7 * mwc4c0407b_9cc0_4fa2_9dac_d7333e85e4ab / (mw39ce9882_c28e_4326_b942_d5aa177a9878 + mwc4c0407b_9cc0_4fa2_9dac_d7333e85e4ab)
   with mwbbebb65f_c0f7_49c3_b35e_d118e17309c7 (Vm41) = 0.7 nanomole/second, mw39ce9882_c28e_4326_b942_d5aa177a9878 (Km41) = 6.1 nanomole
42. mw490271b3_f4da_4551_9bb3_06c76d1ed6fc: EGF => EGF_EGFR
   modifier: EGF
   rate = mwd608d3d1_5d97_445e_b71e_dc0c5cbf2476 * mw2fdc8ce9_a7a6_43ca_add9_b01a6d34ccac
   with mwd608d3d1_5d97_445e_b71e_dc0c5cbf2476 (Kf42) = 0.68 1/second
43. mwe7ba0afd_4d22_4c0b_962a_20e3b21bcc27: EGF_EGFR => EGF_EGFR_EGF_EGFR
   modifier: EGF_EGFR
   rate = mw1229bb32_b2b9_4917_b545_0684c17b238e * mwca4c87e3_b7b1_4b22_a51c_e839f38eca0c / (mw00aad0fb_4eba_4fa8_9252_03ea7385400e + mwca4c87e3_b7b1_4b22_a51c_e839f38eca0c)
   with mw1229bb32_b2b9_4917_b545_0684c17b238e (Vm43) = 0.9 nanomole/second, mw00aad0fb_4eba_4fa8_9252_03ea7385400e (Km43) = 3.4 nanomole
44. mwef4bc0aa_09c9_4e87_9999_ea65e5c471cc: EGF_EGFR_EGF_EGFR => GRB-2
   modifier: EGF_EGFR_EGF_EGFR
   rate = mwc1654dd7_b80b_46f1_aaaf_38e7e94175b9 * mwbbb6dcea_041f_4e15_a536_ad38338827e4 / (mw2f628a71_2471_48bf_9c29_be0098dc3730 + mwbbb6dcea_041f_4e15_a536_ad38338827e4)
   with mwc1654dd7_b80b_46f1_aaaf_38e7e94175b9 (Vm44) = 0.0003 nanomole/second, mw2f628a71_2471_48bf_9c29_be0098dc3730 (Km44) = 0.06 nanomole
45. mw238f53dd_5923_4ac0_ad7f_b6fd79d0251b: FGF => FGF_FGFR
   modifier: FGF
   rate = mw8b672bd9_759d_4ddc_aa32_4b9251b2c4a2 * mwdddea9e9_1e3a_4bc4_8a75_ab4efcc729c2
   with mw8b672bd9_759d_4ddc_aa32_4b9251b2c4a2 (Kf45) = 0.78 1/second
46. mw44b7e71a_d27f_494c_9faf_54303f729224: FGF_FGFR => FGF_FGFR_FGF_FGFR
   modifier: FGF_FGFR
   rate = mw2df35c73_a88e_4468_9792_e8fdb3312daf * mw120f93d0_5277_4a5d_86d0_47b9dfb0e8c1 / (mw9b340ab5_5b48_4d5c_9f4f_d3c4dbf49115 + mw120f93d0_5277_4a5d_86d0_47b9dfb0e8c1)
   with mw2df35c73_a88e_4468_9792_e8fdb3312daf (Vm46) = 0.6 nanomole/second, mw9b340ab5_5b48_4d5c_9f4f_d3c4dbf49115 (Km46) = 3.27 nanomole
47. mwc587953d_ecde_4185_a690_fa1bac43e8ba: FGF_FGFR_FGF_FGFR => GRB-2
   modifier: FGF_FGFR_FGF_FGFR
   rate = mw61e12c13_e863_4418_bc96_821991d98273 * mw28f092b3_9243_4bd8_aa6f_cedef9e3a6b3 / (mw0a76780f_c692_4028_8e13_15be7e4a3b3a + mw28f092b3_9243_4bd8_aa6f_cedef9e3a6b3)
   with mw61e12c13_e863_4418_bc96_821991d98273 (Vm47) = 0.01 nanomole/second, mw0a76780f_c692_4028_8e13_15be7e4a3b3a (Km47) = 0.06 nanomole
48. mw631dedde_f7eb_4da9_86dd_db22930bbe43: PDGF => PDGF_PDGFR
   modifier: PDGF
   rate = mw0078d8f6_46a0_4ef2_9820_bd75b3a76d04 * mw311fccb1_96a3_439d_ba48_67f4e88e6b73
   with mw0078d8f6_46a0_4ef2_9820_bd75b3a76d04 (Kf48) = 0.78 1/second
49. mwa5e51834_2419_4f39_b5c8_aed9f3ae9c8e: PDGF_PDGFR => PDGF_PDGFR_PDGF_PDGFR
   modifier: PDGF_PDGFR
   rate = mwd9c761be_e607_49b3_991c_6f0530542311 * mw45eb5e42_e766_4d1f_9aa5_c613c1472548 / (mw651e3327_b257_4df6_b693_697f41c5185b + mw45eb5e42_e766_4d1f_9aa5_c613c1472548)
   with mwd9c761be_e607_49b3_991c_6f0530542311 (Vm49) = 0.38 nanomole/second, mw651e3327_b257_4df6_b693_697f41c5185b (Km49) = 1.5 nanomole
50. mw64a01117_83ab_421e_be76_667acd750d50: PDGF_PDGFR_PDGF_PDGFR => GRB-2
   modifier: PDGF_PDGFR_PDGF_PDGFR
   rate = mw07130740_ffb8_4cc5_90e1_ccb6bc9f5351 * mw48b8edd7_265d_40ce_b4b1_d698919f2147 / (mw6cd93aca_2d75_4299_ae77_1038cf4ecbf3 + mw48b8edd7_265d_40ce_b4b1_d698919f2147)
   with mw07130740_ffb8_4cc5_90e1_ccb6bc9f5351 (Vm50) = 0.027 nanomole/second, mw6cd93aca_2d75_4299_ae77_1038cf4ecbf3 (Km50) = 0.56 nanomole
51. mw5f5760e7_930c_4d01_99f9_72cb16a71d62: GRB-2 => GRB-2_SOS
   modifier: GRB-2
   rate = mw6cf67369_ed2e_4903_a34b_893af9bfb917 * mwd3984f38_00c1_4e75_aead_6fe5b43b9a41 / (mw396318d4_7c48_4b72_8eda_50ed001dafaf + mwd3984f38_00c1_4e75_aead_6fe5b43b9a41)
   with mw6cf67369_ed2e_4903_a34b_893af9bfb917 (Vm51) = 3.5 nanomole/second, mw396318d4_7c48_4b72_8eda_50ed001dafaf (Km51) = 4.1 nanomole
52. mwc9fe8ac3_bdeb_4203_9406_26adf62ba3a4: GRB-2_SOS => Ras-GDP
   modifier: GRB-2_SOS
   rate = mwebc051ca_234b_452f_9d73_e81e899d420b * mw52382c73_2da6_4835_9e4d_76377fc99ffe / (mw1e0ae3c1_1f74_4a66_a208_4821ea527779 + mw52382c73_2da6_4835_9e4d_76377fc99ffe)
   with mwebc051ca_234b_452f_9d73_e81e899d420b (Vm52) = 0.33 nanomole/second, mw1e0ae3c1_1f74_4a66_a208_4821ea527779 (Km52) = 2.6 nanomole
53. mwccd60e15_1ee8_4c49_b994_308a1cce17bb: Ras-GDP => Ras-GTP
   modifier: Ras-GDP
   rate = mw002a87f6_4999_40e7_b09f_c48c52d0fe00 * mwc9492335_5ba3_4285_8ac4_d59cf43410d9 / (mw91ea8b6e_22db_4bff_943f_a461a92ee011 + mwc9492335_5ba3_4285_8ac4_d59cf43410d9)
   with mw002a87f6_4999_40e7_b09f_c48c52d0fe00 (Vm53) = 2.18 nanomole/second, mw91ea8b6e_22db_4bff_943f_a461a92ee011 (Km53) = 3.6 nanomole
54. mw86955418_6f39_4894_a427_0b0ad3242b0d: Ras-GTP => Raf
   modifier: Ras-GTP
   rate = mw045eb7b5_54d6_4d08_b19a_cd81e5cd9d80 * mw200750a1_12a1_449b_a057_119a8b08429b / (mw3a26af9c_562d_4a65_8037_4911fb8f3a45 + mw200750a1_12a1_449b_a057_119a8b08429b)
   with mw045eb7b5_54d6_4d08_b19a_cd81e5cd9d80 (Vm54) = 0.61 nanomole/second, mw3a26af9c_562d_4a65_8037_4911fb8f3a45 (Km54) = 3.4 nanomole
55. mw077829cc_ecce_44be_a350_ec56cb95e37c: PLC-gamma => PIP2
   modifier: PLC-gamma
   rate = mwb1a4fe4d_dc36_4295_bbde_951373ca1080 * mwc9fd6842_66be_454e_a3db_90acddbb7818
   with mwb1a4fe4d_dc36_4295_bbde_951373ca1080 (Kf55) = 0.41 1/second
56. mwdd777fce_f162_44b2_8162_448ae0cd789f: PIP2 => DAG
   modifier: PIP2
   rate = mw1b8060b6_613b_4e6c_aa25_b0c4d35d0f55 * mw59a56f43_44b1_40ca_8614_27b249c3b7df / (mw8b9a6f5a_29f0_44ea_aa26_47b4b9f52c29 + mw59a56f43_44b1_40ca_8614_27b249c3b7df)
   with mw1b8060b6_613b_4e6c_aa25_b0c4d35d0f55 (Vm56) = 0.48 nanomole/second, mw8b9a6f5a_29f0_44ea_aa26_47b4b9f52c29 (Km56) = 1.4 nanomole
57. mw95867351_28e2_4875_a450_123dffc17878: DAG => PKC
   modifier: DAG
   rate = mwc0924e67_43d7_4bb9_8055_8fcfcac8620c * mw2b60f0f5_3e7e_4414_8179_f556e6411b8c / (mw7bad6032_f69a_4dea_b92a_45b04db157c2 + mw2b60f0f5_3e7e_4414_8179_f556e6411b8c)
   with mwc0924e67_43d7_4bb9_8055_8fcfcac8620c (Vm57) = 1.2 nanomole/second, mw7bad6032_f69a_4dea_b92a_45b04db157c2 (Km57) = 4 nanomole
58. mw6db7c403_9348_49e3_8342_ab07dec6397c: PKC => Raf
   modifier: PKC
   rate = mwd2c35fd4_a3d9_4a50_8201_ce5abcb1d408 * mwd35b5a6c_a291_4d09_83ae_c4741b8e70e0 / (mw3c8f2498_a492_4ced_89d3_c4df62eed45a + mwd35b5a6c_a291_4d09_83ae_c4741b8e70e0)
   with mwd2c35fd4_a3d9_4a50_8201_ce5abcb1d408 (Vm58) = 0.4 nanomole/second, mw3c8f2498_a492_4ced_89d3_c4df62eed45a (Km58) = 2 nanomole
59. mwd5a8eca7_dd66_4803_aee9_280beb83af62: Ras-GTP => MEKK1
   modifier: Ras-GTP
   rate = mwae9b9776_f320_4e0c_995a_f7cfd83e7aaf * mw200750a1_12a1_449b_a057_119a8b08429b / (mwecbf5689_e9e8_4200_b048_ecd61195f273 + mw200750a1_12a1_449b_a057_119a8b08429b)
   with mwae9b9776_f320_4e0c_995a_f7cfd83e7aaf (Vm59) = 0.12 nanomole/second, mwecbf5689_e9e8_4200_b048_ecd61195f273 (Km59) = 3.2 nanomole
60. mwe8b7aa51_f544_4b84_bb8d_9c9e84b95cd6: EGF_EGFR_EGF_EGFR => PI3K
   modifier: EGF_EGFR_EGF_EGFR
   rate = mw383c7e7e_3aeb_4680_af17_b4e3fc5b3b38 * mwbbb6dcea_041f_4e15_a536_ad38338827e4
   with mw383c7e7e_3aeb_4680_af17_b4e3fc5b3b38 (Kf60) = 0.135 1/second
61. mw0695e2d7_fb88_4600_849b_821340926966: PI3K => PI3Ka
   modifier: PI3K
   rate = mwe0f74106_daa6_4154_bfdf_3f8f1649a0c5 * mw83b7fb74_6820_47d6_8dc7_1c6fa865f296 / (mw18c2857b_456a_4a0f_8560_3ddcc62ee026 + mw83b7fb74_6820_47d6_8dc7_1c6fa865f296)
   with mwe0f74106_daa6_4154_bfdf_3f8f1649a0c5 (Vm61) = 0.078 nanomole/second, mw18c2857b_456a_4a0f_8560_3ddcc62ee026 (Km61) = 0.47 nanomole
62. mw6866e7e3_61e2_4563_a6fb_610aeaa51cf2: PI3Ka => PIP2
   modifier: PI3Ka
   rate = mwba271af9_7bd1_4402_a0a4_8434229b2075 * mwdc638aeb_0b47_4212_a1dd_918ea2da0212 / (mwf48ee078_a319_469e_870c_04cc665959bb + mwdc638aeb_0b47_4212_a1dd_918ea2da0212)
   with mwba271af9_7bd1_4402_a0a4_8434229b2075 (Vm62) = 2.9 nanomole/second, mwf48ee078_a319_469e_870c_04cc665959bb (Km62) = 0.487 nanomole
63. mwd9bea392_1134_4eee_97d9_b19d0a7ef81f: PIP2 => PIP3
   modifier: PIP2
   rate = mw5b2bfd85_435e_475b_afef_aedb02be7749 * mw59a56f43_44b1_40ca_8614_27b249c3b7df / (mwc68886a4_6ae4_42ce_b264_999592c06eb8 + mw59a56f43_44b1_40ca_8614_27b249c3b7df)
   with mw5b2bfd85_435e_475b_afef_aedb02be7749 (Vm63) = 1 nanomole/second, mwc68886a4_6ae4_42ce_b264_999592c06eb8 (Km63) = 2.2 nanomole
64. mw2b2f38e0_a265_45ba_b6f9_5ac00f47cb05: PIP3 => PDK1
   modifier: PIP3
   rate = mw7f54575d_9529_47cc_ba3c_c90391f4cce6 * mw84260725_e9f3_4867_b521_43b35d0f7ca9
   with mw7f54575d_9529_47cc_ba3c_c90391f4cce6 (Kf64) = 0.104 1/second
65. mw2978fca9_d11a_4c5a_8aa2_4b93f53f119c: PDK1 => MEK
   modifier: PDK1
   rate = mwbccc850b_79dc_4dc4_a11d_d5b3e3fcd281 * mwcf6d77b9_4f94_4cdc_9988_97e570b85ad1
   with mwbccc850b_79dc_4dc4_a11d_d5b3e3fcd281 (Kf65) = 0.07 1/second
66. mw75436f70_1ab5_4d05_baf8_13810579318a: PI3Ka => PAK-1/2
   modifier: PI3Ka
   rate = mw434b204a_1e3c_4f3b_9583_00bf1d9b0fe0 * mwdc638aeb_0b47_4212_a1dd_918ea2da0212 / (mw8b9248f1_45c1_4a8c_a52b_04b1ccbc277a + mwdc638aeb_0b47_4212_a1dd_918ea2da0212)
   with mw434b204a_1e3c_4f3b_9583_00bf1d9b0fe0 (Vm66) = 0.018 nanomole/second, mw8b9248f1_45c1_4a8c_a52b_04b1ccbc277a (Km66) = 0.005 nanomole
67. mwa77c0012_f7b6_41e7_aba4_5e930ab25ff8: PAK-1/2 => Raf
   modifier: PAK-1/2
   rate = mw71e1707b_a135_4efa_abfe_3d26e83d7fb5 * mw4a5a8c20_aac7_45ad_bce5_732262d8e390 / (mw6bd491fb_2d1b_4728_8302_004c4d2184fc + mw4a5a8c20_aac7_45ad_bce5_732262d8e390)
   with mw71e1707b_a135_4efa_abfe_3d26e83d7fb5 (Vm67) = 3.35 nanomole/second, mw6bd491fb_2d1b_4728_8302_004c4d2184fc (Km67) = 1.23 nanomole
68. mw03190446_58eb_4487_800a_940d071722aa: Raf => MEK
   modifier: Raf
   rate = mw26d1e0a7_668d_4fe5_81b5_edd8fd16bfc6 * mwc753e46c_8fc5_4702_8306_5cc366e33a31 / (mw1782ec1d_d1da_43d4_a41f_fb9b60ef7d06 + mwc753e46c_8fc5_4702_8306_5cc366e33a31)
   with mw26d1e0a7_668d_4fe5_81b5_edd8fd16bfc6 (Vm68) = 1.09 nanomole/second, mw1782ec1d_d1da_43d4_a41f_fb9b60ef7d06 (Km68) = 3.6 nanomole
69. mwb4411867_c7ae_48c3_bd11_5820504d1fa8: MEK => MEKp
   modifier: MEK
   rate = mw00564bcc_4cac_4f02_84cc_30eaa44d8d47 * mw9e3b1d43_8855_4105_9daa_032e54d4015a / (mw4a759902_8cc3_4497_8126_8c96e7f33291 + mw9e3b1d43_8855_4105_9daa_032e54d4015a)
   with mw00564bcc_4cac_4f02_84cc_30eaa44d8d47 (Vm69) = 2.964 nanomole/second, mw4a759902_8cc3_4497_8126_8c96e7f33291 (Km69) = 9.8 nanomole
70. mwb6768a3c_5b8a_460b_bd11_3315139bd805: MEKp => MEKpp
   modifier: MEKp
   rate = mw9ad8ac53_863a_4a07_af87_32f25b61d791 * mw1153dbec_2f78_48c6_95c2_3b6bc91ee6b2 / (mw226fa9e4_2a5c_4e21_9db8_994bb45214f7 + mw1153dbec_2f78_48c6_95c2_3b6bc91ee6b2)
   with mw9ad8ac53_863a_4a07_af87_32f25b61d791 (Vm70) = 0.25 nanomole/second, mw226fa9e4_2a5c_4e21_9db8_994bb45214f7 (Km70) = 0.2 nanomole
71. mwc7b8061c_0d57_4d2f_9aec_737f1dcb6300: MEKpp => ERK1/2 [cytoplasm]
   modifier: MEKpp
   rate = mw81088343_8183_4a41_b399_161f499c9c9a * mw37aed6bd_57c1_480a_a95e_2abb24130e8b / (mwcfe818d6_5d9a_4c1d_9d18_21e9d10db08d + mw37aed6bd_57c1_480a_a95e_2abb24130e8b)
   with mw81088343_8183_4a41_b399_161f499c9c9a (Vm71) = 0.69 nanomole/second, mwcfe818d6_5d9a_4c1d_9d18_21e9d10db08d (Km71) = 3.48 nanomole
72. mw74d5f274_0cc3_41f1_a1ab_1171dddecf92: ERK1/2 [cytoplasm] => ERK1/2 [nucleus]
   modifier: ERK1/2 [cytoplasm]
   rate = mw622125da_dd97_44f1_b8c0_4911102c5e46 * mw6ea337f1_d5b7_4ac5_abb8_423c3054ec6a / (mwce586106_fc6e_4241_b1df_a7583b952bec + mw6ea337f1_d5b7_4ac5_abb8_423c3054ec6a)
   with mw622125da_dd97_44f1_b8c0_4911102c5e46 (Vm72) = 0.077 nanomole/second, mwce586106_fc6e_4241_b1df_a7583b952bec (Km72) = 2.8 nanomole
73. mw01b2f331_860d_4bb2_b90c_7e22e74773f1: ERK1/2 [nucleus] => Elk
   modifier: ERK1/2 [nucleus]
   rate = mwbe515eca_14f4_4d94_a7ad_c359f327bf62 * mwe0fc95b3_77c3_46a4_8b15_cab561007ae2
   with mwbe515eca_14f4_4d94_a7ad_c359f327bf62 (Kf73) = 0.987 1/second
74. mw7e1f997c_b8ca_4998_b8bc_0856d4e06b59: Elk => SRF
   modifier: Elk
   rate = mwa0ee919a_faf6_4df8_87ac_fb5fb904ad35 * mw2412ee7b_8057_42fb_afe9_bed216a92367
   with mwa0ee919a_faf6_4df8_87ac_fb5fb904ad35 (Kf74) = 0.072 1/second
75. mw33115a9e_70e9_4f1b_9a1d_f879f434242b: SRF => c-fos
   modifier: SRF
   rate = mw45d106b2_f791_40c2_9cad_0a2033495761 * mw02b2de67_caaf_4e23_a554_d473d7fff31a
   with mw45d106b2_f791_40c2_9cad_0a2033495761 (Kf75) = 0.018 1/second